Trarg1 (MGI:MGI:3029307)
GO-CAM causal activity model. Organism: Mus musculus.

Annotated activities:
- Trarg1 acts causally upstream of or within endocytic recycling [mutant phenotype: PMID 26629404]
- Trarg1 acts causally upstream of or within glucose import in response to insulin stimulus (occurs in adipocyte) [mutant phenotype: PMID 26629404]
- Trarg1 acts causally upstream of or within cellular response to insulin stimulus [mutant phenotype: PMID 26629404]
- Trarg1 acts causally upstream of or within vesicle fusion to plasma membrane [mutant phenotype: PMID 26629404]
- Trarg1 acts causally upstream of or within protein localization to plasma membrane [mutant phenotype: PMID 26629404]
- Trarg1 has protein binding; input Vamp3 [physical interaction: PMID 26629404]
- Trarg1 has protein binding; input Slc2a4 [physical interaction: PMID 26629404]
- Trarg1 has protein binding; input Stx16 [physical interaction: PMID 26629404]
Other statements:
- Trarg1 (located in cytoplasmic vesicle membrane) [direct assay: PMID 26629404]
- Trarg1 (located in plasma membrane) [direct assay: PMID 26629404]